Epigenetic Regulation of Neuroinflammation in Parkinson’s Disease
Epigenetic Regulation of Neuroinflammation in Parkinson’s Disease. Madiha Rasheed, et al. Int J Mol Sci. 2021 May;22(9):4956. PMC8125491, F2

An overview of synergic epigenetic interactions with neuroinflammatory pathways in PD development. Various epigenetic mechanisms synergistically interact with each other and with inflammatory pathways (MAPK signaling pathway, P13K/Akt/mTOR signaling pathway, JAK/STAT signaling pathway, and NF-κB signaling pathway) to feedforward neuroinflammation in Parkinson’s disease. These neuroinflammatory pathways activate microglia and astrocytes and release inflammatory cytokines. Overactivation of microglia and astrocytes triggers the release of pro-inflammatory cytokines, which further damages normal dopamine neurons, leading to neuronal apoptosis and α-synuclein aggregation. Altogether, these synergic interactions form a vicious cycle that further exaggerates neuroinflammation to hallmark parkinsonism.
